# betaxolol
Type: synthetic organic, approved drug

Targets:
1. β1-adrenoceptor [Adrb1] (antagonist; pKi 8.3; rat; PMID 32832874)
2. β1-adrenoceptor [ADRB1] (antagonist, selective; pKi 7.5-9.1; human; PMID 10079020, 15655528, 11572462, 10372227, 41485077, 32832874, 36351797)
3. β1-adrenoceptor [ADRB1] (antagonist; pA2 8.3-8.9; human; PMID 15716385)
4. β2-adrenoceptor [ADRB2] (antagonist; pKi 6.6-8.2; human; PMID 10079020, 15655528, 10372227, 41485077, 32832874, 36351797)
5. β3-adrenoceptor [ADRB3] (antagonist; pKi 6.0; human; PMID 15655528)
6. β3-adrenoceptor [ADRB3] (antagonist; pA2 5.2-5.5; human; PMID 16129733)